EC 3.1.1.65: L-rhamnono-1,4-lactonase

Class: Hydrolases (EC 3.-.-.-) > Acting on ester bonds (EC 3.1.-.-) > Carboxylic ester hydrolases (EC 3.1.1.-)
Reaction catalysed:
- L-rhamnono-1,4-lactone + H2O = L-rhamnonate + H(+)
Rhea reactions: L-rhamnono-1,4-lactone + H2O = L-rhamnonate + H(+) (RHEA:10288)
Cofactors recorded on its proteins: a divalent metal cation (1)

Swiss-Prot proteins (1 in 1 organisms):
- Scheffersomyces stipitis (strain ATCC 58785 / CBS 6054 / NBRC 10063 / NRRL Y-11545) (Yeast) (Pichia stipitis): LRA2 (A3LZU8)
